One subsystem of OptFlux repository model iWV1314, a genome-scale metabolic model of an organism that the file does not name: 17 reactions and 16 genes.

1. Dihydrodipicolinate synthase, EC 4.2.1.52
   pyruvate_C3H4O3 + L-aspartate 4-semialdehyde_C4H7NO3 -> 2 H2O_H2O + (S)-2,3-dihydrodipicolinate_C7H7NO4  (cytosol)
   Genes: AO090003001442

2. Homocitrate synthase, EC 2.3.3.14
   H2O_H2O + 2-oxoglutarate_C5H6O5 + acetyl-CoA_C23H38N7O17P3S -> coenzyme A_C21H36N7O16P3S + homocitrate_C7H10O7  (cytosol)
   Genes: AO090003001165

3. Methylcitrate dehydratase, EC 4.2.1.79
   homocitrate_C7H10O7 <-> but-1-ene-1,2,4-tricarboxylate_C7H8O6  (cytosol)
   Genes: AO090010000161

4. Methylcitrate dehydratase, EC 4.2.1.79
   homocitrate_C7H10O7 <-> but-1-ene-1,2,4-tricarboxylate_C7H8O6  (cytosol)
   Genes: AO090701000175

5. Homocitrate synthase, EC 2.3.3.14
   H2O_H2O + 2-oxoglutarate_C5H6O5 + acetyl-CoA_C23H38N7O17P3S -> coenzyme A_C21H36N7O16P3S + homocitrate_C7H10O7  (cytosol)
   Genes: AO090124000027

6. Methylcitrate dehydratase, EC 4.2.1.79
   homocitrate_C7H10O7 <-> but-1-ene-1,2,4-tricarboxylate_C7H8O6  (mitochondria)
   Genes: AO090701000175

7. Homoaconitase, EC 4.2.1.36
   but-1-ene-1,2,4-tricarboxylate_C7H8O6 <-> homoisocitrate_C7H10O7  (mitochondria)
   Genes: AO090701000041

8. Homoisocitrate dehydrogenase, EC 1.1.1.87
   NAD(+)_C21H27N7O14P2 + homoisocitrate_C7H10O7 <-> NADH_C21H29N7O14P2 + 2-oxoadipate_C6H8O5 + CO2_CO2  (cytosol)
   Genes: AO090005001561

9. 2-aminoadipate transaminase, EC 2.6.1.39
   L-glutamate_C5H9NO4 + 2-oxoadipate_C6H8O5 <-> L-2-aminoadipate_C6H11NO4 + 2-oxoglutarate_C5H6O5  (cytosol)
   Genes: AO090011000361

10. Saccharopine dehydrogenase (NAD+, L-lysine forming), EC 1.5.1.7
   NAD(+)_C21H27N7O14P2 + L-saccharopine_C11H20N2O6 <-> L-lysine_C6H14N2O2 + NADH_C21H29N7O14P2 + 2-oxoglutarate_C5H6O5  (cytosol)
   Genes: AO090003000729

11. Saccharopine dehydrogenase (NAD+, L-lysine forming), EC 1.5.1.7
   NAD(+)_C21H27N7O14P2 + L-saccharopine_C11H20N2O6 <-> L-lysine_C6H14N2O2 + NADH_C21H29N7O14P2 + 2-oxoglutarate_C5H6O5  (cytosol)
   Genes: AO090001000233

12. Saccharopine dehydrogenase (NAD+, L-lysine forming), EC 1.5.1.7
   NAD(+)_C21H27N7O14P2 + L-saccharopine_C11H20N2O6 <-> L-lysine_C6H14N2O2 + NADH_C21H29N7O14P2 + 2-oxoglutarate_C5H6O5  (cytosol)
   Genes: AO090003000728

13. 2-aminoadipate transaminase, EC 2.6.1.39
   L-glutamate_C5H9NO4 + 2-oxoadipate_C6H8O5 <-> L-2-aminoadipate_C6H11NO4 + 2-oxoglutarate_C5H6O5  (cytosol)
   Genes: AO090026000563

14. Alpha-aminoadipate reductase, EC 1.2.1.31
   L-2-aminoadipate_C6H11NO4 + ATP_C10H16N5O13P3 + NADPH_C21H30N7O17P3 -> AMP_C10H14N5O7P + L-2-aminoadipate 6-semialdehyde_C6H11NO3 + NADP(+)_C21H28N7O17P3 + diphosphate_H4O7P2  (cytosol)
   Genes: AO090003001097

15. Saccharopine dehydrogenase (NADP, L-glutamate-forming), EC 1.5.1.10
   L-2-aminoadipate 6-semialdehyde_C6H11NO3 + L-glutamate_C5H9NO4 + NADPH_C21H30N7O17P3 <-> NADP(+)_C21H28N7O17P3 + L-saccharopine_C11H20N2O6  (cytosol)
   Genes: AO090003001086

16. Lysyl-tRNA synthetase, EC 6.1.1.6
   transfer RNA + L-lysine_C6H14N2O2 + ATP_C10H16N5O13P3 -> AMP_C10H14N5O7P + L-lysyl-tRNA(Lys) + diphosphate_H4O7P2  (cytosol)
   Genes: AO090003000867

17. Lysyl-tRNA synthetase, EC 6.1.1.6
   transfer RNA + L-lysine_C6H14N2O2 + ATP_C10H16N5O13P3 -> AMP_C10H14N5O7P + L-lysyl-tRNA(Lys) + diphosphate_H4O7P2  (cytosol)
   Genes: AO090003000186

Subsystem: Lysine metabolism